MNXR133478: aldose reductase

Reaction: NADH + D-fucose + H(+) = 1-deoxy-D-glucitol + NAD(+)
Mass and charge balanced.
Compounds:
- NADH (MNXM10; chebi:57945), C21H27N7O14P2, charge -2, SMILES NC(=O)C1=CN([C@@H]2O[C@H](COP(=O)([O-])OP(=O)([O-])OC[C@H]3O[C@@H](N4C=NC5=C4N=CN=C5N)[C@H](O)[C@@H]3O)[C@@H](O)[C@H]2O)C=CC1
- D-fucose (MNXM1364540; chebi:2179), C6H12O5, charge 0, SMILES C[C@H]1OC(O)[C@H](O)[C@@H](O)[C@H]1O
- H(+) (MNXM1; mnx:PROTON), H, charge 1, SMILES [H+]
- 1-deoxy-D-glucitol (MNXM115913; chebi:165503), C6H14O5, charge 0, SMILES CC(O)C(O)C(O)C(O)CO
- NAD(+) (MNXM8; chebi:57540), C21H26N7O14P2, charge -1, SMILES NC(=O)C1=CC=C[N+]([C@@H]2O[C@H](COP(=O)([O-])OP(=O)([O-])OC[C@H]3O[C@@H](N4C=NC5=C4N=CN=C5N)[C@H](O)[C@@H]3O)[C@@H](O)[C@H]2O)=C1
EC numbers: 1.1.1.21 (aldose reductase)

The same reaction in each source database:
- SABIO-RK 7790: NADH + H+ + D-Fucose = NAD+ + Fucitol
